yccE
Escherichia coli K-12 MG1655, RegulonDB 14.5

Location: 1064036-1065292, forward strand
Promoter sequences: the transcription start is the capital letter

Genes in order:
1. yccE (b1001): uncharacterized protein YccE

Transcription units:
- yccE, from promoter yccEp (sigma32). Weak evidence.
